# TNFSF14-TNFRSF14 receptor complex
Organism: Homo sapiens
Complex Portal accession: CPX-9223
Also called: LIGHT-HVEA complex; HVEML-HVEM complex
Assembly: Heterohexamer

Receptor complex which coordinates innate and adaptive immune responses. TNFSF14 mediated signalling through TNFRSF14 provides a costimulatory signal for T and B cell activation, and in particular signalling through the TRAF2-cIAP complex (Q12933,Q13489) which initiates the NF-KB-RelA (Q04206) led transcription of genes important for inflammatory, proliferative, and survival functions. TNFSF14 also mediates its effects through LTBR (CPX-9310), and the decoy receptor TNFRSF6B (CPX-9309). Potent modulator of T-cell driven inflammatory responses but its effects are negatively modulated by herpes simplex virus (HSV) 1 virion glycoprotein D (gD); HSV1 gD inhibits the interaction of TNFRSF14 with TNFSF14, and TNFSF14 and HSV1 gD interfere with TNFRSF14-dependent cell entry by HSV1. Elevated levels of TNFSF14 is associated with the pathogenesis of inflammatory and autoimmune disorders such as asthma and IBD. TNFSF14 expression is a prognostic biomarker for COVID-19 through its ability to instigate ARDS.

Properties: TNFSF14 possesses the characteristic TNF homology domain (THD), a C-terminal TNF homology domain folded into a beta-sheet sandwich. The THD mediates TNFSF14 self-assembly into trimeric molecules and enables cell-surface receptor clustering and binding to initiate intracellular signalling pathways. The TNFRSF14 ectodomain is composed of four cysteine-rich domains (CRDs), of which CRD1, CRD2, and CRD3 engage with TNFSF14 at the surface of two adjacent TNFSF14 protomers.

Gene Ontology: regulation of type II interferon production (GO:0032649); tumor necrosis factor receptor activity (GO:0005031); plasma membrane (GO:0005886); T cell proliferation (GO:0042098); tumor necrosis factor receptor superfamily complex (GO:0002947)

Components:
- TNFSF14 (Tumor necrosis factor ligand superfamily member 14, UniProt O43557), 3 copies
- TNFRSF14 (Tumor necrosis factor receptor superfamily member 14, UniProt Q92956), 3 copies

PDB structures: 4FHQ, 5T2Q, 5T2R, 4EN0
Evidence: physical interaction evidence used in manual assertion (ECO:0000353); wwpdb:4RSU
References: PMID 37167762, PMID 18613837, PMID 20592286, PMID 34709351, PMID 35604387